Pathway: urate degradation
Organism: Haloferax volcanii (strain ATCC 29605 / DSM 3757 / JCM 8879 / NBRC 14742 / NCIMB 2012 / VKM B-1768 / DS2) (Halobacterium volcanii)

Class: Purine metabolism

Sub-pathway: (S)-allantoin from urate
Step 1 of 3: Uricase, gene HVO_B0300, UniProt D4GPU7, EC 1.7.3.3
  urate + O2 + H2O = 5-hydroxyisourate + H2O2 [RHEA:21368]
Step 3 of 3: 2-oxo-4-hydroxy-4-carboxy-5-ureidoimidazoline decarboxylase, gene HVO_B0301, UniProt D4GPU8, EC 4.1.1.97
  5-hydroxy-2-oxo-4-ureido-2,5-dihydro-1H-imidazole-5-carboxylate + H(+) = (S)-allantoin + CO2 [RHEA:26301]
